Text mining of the figure suggests these Homo sapiens genes: KEAP1, NF1, PTEN, MT-CO2, NOX4, NOX1, FEN1, POLB, CUX2, CUX1, SATB1, BCL10
Text mining of the figure suggests these Mus musculus genes: Keap1, Nf1, Pten, ras, mt-Co2, Nox4, Nox1, Fen1, Polb, Cux2, Cux1, Satb1

Caption: Adaptation of cancer cells to oxidative stress. Activation of the RAS or PI3K pathway leads to elevated production of reactive oxygen species (ROS), which causes oxidative DNA damage and, ultimately, cellular senescence. Two modes of adaptation have been described to enable cancer cells to avoid cellular senescence and continue to proliferate. Some cancer cells increase their antioxidant capabilities notably following genetic inactivation of the Kelch-like ECH-associated protein 1 (KEAP1) gene which leads to nuclear factor erythroid-2 related factor 2 (NRF2) upregulation and the subsequent transcriptional activation of antioxidant genes. Alternatively, some cancer cells increase their BER capacities by overexpressing BER enzymes such as Pol β, APE1, and FEN1 or auxiliary factors such as CUX1, CUX2, or SATB1. As a by-product of increased BER activity, these cancer cells exhibit resistance to genotoxic treatments like radiation therapy(IR), temozolomide (TMZ), cisplatin, or methyl methanesulfonate (MMS).
Paper: Base excision repair accessory factors in senescence avoidance and resistance to treatments. Elise Vickridge, et al. Cancer Drug Resist. 2022;5(3):703-720. PMC9511810, F2
Pathway figure: Base excision repair accessory factors in senescence avoidance and resistance to treatments
